Reaction: 1-diphospho-1D-myo-inositol 2,3,4,5,6-pentakisphosphate + 2 H(+) + phosphate = 1,5-bis(diphospho)-1D-myo-inositol 2,3,4,6-tetrakisphosphate + H2O
Mass and charge balanced.
Compounds:
- 1-diphospho-1D-myo-inositol 2,3,4,5,6-pentakisphosphate (MNXM1371917; chebi:74946), C6H6O27P7, charge -13, SMILES O=P([O-])([O-])O[C@@H]1[C@@H](OP(=O)([O-])[O-])[C@@H](OP(=O)([O-])[O-])[C@@H](OP(=O)([O-])OP(=O)([O-])[O-])[C@H](OP(=O)([O-])[O-])[C@H]1OP(=O)([O-])[O-]
- H(+) (MNXM1; mnx:PROTON), H, charge 1, SMILES [H+]
- phosphate (MNXM9; chebi:43474), HO4P, charge -2, SMILES [H]OP(=O)([O-])[O-]
- 1,5-bis(diphospho)-1D-myo-inositol 2,3,4,6-tetrakisphosphate (MNXM6587; chebi:77983), C6H7O30P8, charge -13, SMILES O=P([O-])([O-])O[C@@H]1[C@@H](OP(=O)([O-])[O-])[C@H](OP(=O)([O-])OP(=O)([O-])[O-])[C@@H](OP(=O)([O-])[O-])[C@H](OP(=O)([O-])OP(=O)([O-])O)[C@@H]1OP(=O)([O-])[O-]
- H2O (WATER; mnx:WATER), H2O, charge 0, SMILES [H]O[H]

The same reaction in each source database:
- MetaCyc: 1D-myo-inositol 1,5-bis(diphosphate) 2,3,4,6-tetrakisphosphate + H2O = H+ + 1D-myo-inositol 1-diphosphate 2,3,4,5,6-pentakisphosphate + phosphate
- Rhea: 1,5-bis(diphospho)-1D-myo-inositol 2,3,4,6-tetrakisphosphate + H2O = 1-diphospho-1D-myo-inositol 2,3,4,5,6-pentakisphosphate + phosphate + 2 H(+)
- ModelSEED: H2O + 1,5-bisdiphosphoinositol-1D-myo-inositol (2,3,4,6)tetrakisphosphate = Phosphate + H+ + 1-Diphosinositol pentakisphosphate

Names: RXN-10975.c; diphosphoinositol-polyphosphate diphosphatase
EC numbers: 3.6.1.52 (diphosphoinositol-polyphosphate diphosphatase)
Source identifiers: MetaCyc RXN-10975, Rhea 79699, ModelSEED rxn21275
MetaNetX MNXR116616
